Automatic matches of the figure's words to Homo sapiens gene names (unchecked): IL16, TLR4, MYD88, MMP13

Paper: PMC7274521
Pathway figure: Schematic description of resveratrol-mediated suppression of inflammation in IL-1Beta-induced SW1353 cells
